Organism: Homo sapiens

Regulation collected from pathway and interaction resources:
Signalling regulators without a cited paper, each activates [this gene product]: IRF7 [Wang]
IRF3 (Interferon regulatory factor 3) induces transcription of [this gene product] [CytReg, ExTRI; PMID 10692430, 11846978, 11884139, 12242290, 12821121, 16380379, 17785777, 9446577, 9707562, 9786932]
IRF7 (Interferon regulatory factor 7) induces transcription of [this gene product] [CytReg, ExTRI, GEREDB, NTNU.Curated; PMID 10692430, 10938111, 11884139, 16014964, 16380379, 17785777, 19557165, 24185615, 9786932, 9877175]
IRF1 (Interferon regulatory factor 1) induces transcription of [this gene product] [CytReg, GEREDB; PMID 1614874, 17785777, 9446577, 9707562, 9786932]
IRF5 (Interferon regulatory factor 5) induces transcription of [this gene product] [CytReg; PMID 12138184, 18332133, 18824541]
IRF8 (Interferon regulatory factor 8) induces transcription of [this gene product] [CytReg; PMID 17702615, 17785777, 18055870]
CREB1 (Cyclic AMP-responsive element-binding protein 1) induces transcription of [this gene product] [ExTRI, NTNU.Curated; PMID 16380379]
IRF2 (Interferon regulatory factor 2) induces transcription of [this gene product] [CytReg; PMID 9268360]

Intercellular roles and location: extracellular, ligand, secreted

Target: IFNA4
Identifier: P05014
Protein name: Interferon alpha-4